Organism: Homo sapiens

Regulation collected from pathway and interaction resources:
CLK4 (Dual specificity protein kinase CLK4) acts on [this gene product] [HPRD, Lit-BM-17, NetworKIN, PhosphoPoint; PMID 12169693, 17570479]
Signalling regulators without a cited paper, each activates [this gene product]: PIM2 [PhosphoNetworks, Wang]
ESR1 (Estrogen receptor) induces transcription of [this gene product] [HTRI, HTRIdb, DoRothEA confidence D; PMID 20034404]
Binding partners, no direction known: ATXN1 [HINT, HPRD, SPIKE; PMID 33961781, 16713569]; CFAP20 [HINT, HuRI, IntAct; PMID 33961781, 32296183]; CLK2 [HINT, HuRI, IntAct; PMID 33961781, 32296183]; CLK3 [HINT, HuRI, IntAct; PMID 32707033, 32296183]; RHOXF2 [HPRD, SPIKE; PMID 16189514]

Intercellular roles and location: intracellular

Target: CLASRP
Identifier: Q8N2M8
Protein name: CLK4-associating serine/arginine rich protein